# The Spanin4 (Spanin4) Family (TC 1.M.4)

Transporter Classification Database family. Class 1: Channels/Pores; subclass 1.M: .

The Spanin4 (Spanin4) Family

Multiple proteins with 190 - 250 aas and two or three TMSs, one at the N-termini and either one or two at the C-termini comprises this family. It may be a U-spanin, spanning the inner and outer membranes, but it has not been functionally characterized.